Possible Homo sapiens genes, matched automatically to the figure's text: ELOVL6, PPAT, GPAM, DGAT1, SREBF2, SREBF1

Caption: Activation of genes involved in SREBPs mediated cholesterol and fatty acid synthesis in cells exposed to PM for 4 days. Downstream target genes of either SREBP2 (left) or SREBP1 (right) were listed in bold. The arrow ( ) indicated the up-regulation of mRNA levels, and number next to the arrow represented the average fold changes from duplicate microarray results.
Paper: Gene expression profiling and pathway analysis of human bronchial epithelial cells exposed to airborne particulate matter collected from Saudi Arabia. Hong Sun, et al. Toxicol Appl Pharmacol. ;265(2):10.1016/j.taap.2012.10.008. PMC3883356, F4
Pathway figure: Activation of genes involved in SREBPs mediated cholesterol and fatty acid synthesis in cells exposed to PM for 4 days
